hmmr (ZFIN:ZDB-GENE-030131-731)
GO-CAM causal activity model. Organism: Danio rerio.

Annotated activities:
- hmmr acts causally upstream of or within cardiac muscle tissue regeneration [mutant phenotype: PMID 26156497]